The mechanism in  occurs by oxidative addition of the chloroarene after reversible dissociation of ligand from 3
Effects of Bases and Halides on the Amination of Chloroarenes Catalyzed by Pd(PtBu3)2. Shashank Shekhar, et al. Organometallics. 2007 Jan 15;26(2):340-351. PMC6023419, S4

The mechanism in occurs by oxidative addition of the chloroarene after reversible dissociation of ligand from 3. This reaction pathway in differs from the reaction pathway in by the position of the bisphosphine complex 3. In , the starting palladium complex Pd-(PtBu3)23 lies off the catalytic cycle, and in it lies on the catalytic cycle. In other words, the product amine formed by reductive elimination from 8 dissociates from the [(PtBu3)-Pd(product)] complex to regenerate 6 in , whereas the product amine is associatively displaced by PtBu3 to regenerate 3 in . The full rate equation for the pathway in derived by assuming steady-state conditions is shown in , and the simplified rate equation is shown in . The set of assumptions used to simplify to is discussed in the (). (5) (6)
